Organism: Mus musculus
Source: CORUM 5.0

Subunits:
1. Ksr1
2. Map2k1
3. Mapk1
4. Ywhaz

Complex: B-Ksr1-MEK-MAPK-14-3-3 complex